Regulated entity: GSN
Type: protein
Organism: Homo sapiens
Identifier: P06396
Protein name: Gelsolin

Curated causal relations that act on it:
- calcium(2+) (small molecule) up-regulates the activity of GSN by chemical activation.
  Evidence (PMID 27871158; Homo sapiens, blood platelet): Gelsolin is an actin binding protein that severs and caps the barbed-end actin filaments to prevent actin monomer exchange upon intracellular calcium increase in the initial step.
- SRC (Proto-oncogene tyrosine-protein kinase Src) up-regulates GSN by phosphorylation at Tyr465 (VPVDPATyGQFYGGD).
  Evidence (PMID 10210201; Homo sapiens): Identification of tyr438 as the major in vitro c-src phosphorylation site in human gelsolin recently
- TNIK (TRAF2 and NCK-interacting protein kinase) up-regulates the activity of GSN by phosphorylation.
  Evidence (PMID 18701680; Homo sapiens): In vitro , TNIK can phosphorylate and activate the F-actin-fragmenting enzyme gelsolin, and in cultured cells, TNIK induces actin fiber disassembly ( xref ). In vitro, TNIK can phosphorylate and activate the F-actin-fragmenting enzyme gelsolin, and in cultured cells, TNIK induces actin fiber disassembly.
- 1D-myo-inositol 1,4,5-trisphosphate (small molecule) down-regulates the activity of GSN by chemical inhibition.
  Evidence (PMID 12788695; Homo sapiens, blood platelet): We further measured the ability of ppIs phosphorylated in positions D-3 and D-4 to release the F-actin capping proteins CapZ and gelsolin from OG-permeabilized platelets (Fig. 7A). Ten percent of platelet CapZ and gelsolin is found in the OG-insoluble fraction (4). PI3,4,5P3 and PI3,4P2 release both CapZ and gelsolin from these preparations.
- phosphatidylinositol bisphosphate (small molecule) down-regulates the activity of GSN by chemical inhibition.
  Evidence (PMID 12788695; Homo sapiens, blood platelet): We further measured the ability of ppIs phosphorylated in positions D-3 and D-4 to release the F-actin capping proteins CapZ and gelsolin from OG-permeabilized platelets (Fig. 7A). Ten percent of platelet CapZ and gelsolin is found in the OG-insoluble fraction (4). PI3,4,5P3 and PI3,4P2 release both CapZ and gelsolin from these preparations.
- CASP3 (Caspase-3) down-regulates GSN by cleavage.
  Evidence (PMID 9323209; Homo sapiens, neutrophil): Caspase-3 mediates cleavage of gelsolin, generating a fragment that severs actin filaments in an unregulated fashion. The cleavage of gelsolin causes cells to round up, detach and undergo nuclear fragmentation.
- CASP3 (Caspase-3) down-regulates the activity of GSN by cleavage at Asp403 (WRDPDQTdGLGLSYL).
  Evidence (PMID 9671712; Homo sapiens): We showed that human gelsolin was cleaved during Fas-mediated apoptosis in vivo and that the caspase-3 cleavage site of human gelsolin was at D352 of DQTD352G. gelsolin seems to have dual functions, i.e., it both prevents and, once cleaved, induces cell death.
- Caspase 3 complex (complex: CASP3) down-regulates GSN by cleavage.
  Evidence (PMID 9323209; Homo sapiens, neutrophil): Caspase-3 mediates cleavage of gelsolin, generating a fragment that severs actin filaments in an unregulated fashion. The cleavage of gelsolin causes cells to round up, detach and undergo nuclear fragmentation.
- Caspase 3 complex (complex: CASP3) down-regulates the activity of GSN by cleavage at Asp403 (WRDPDQTdGLGLSYL).
  Evidence (PMID 9671712; Homo sapiens): We showed that human gelsolin was cleaved during Fas-mediated apoptosis in vivo and that the caspase-3 cleavage site of human gelsolin was at D352 of DQTD352G. gelsolin seems to have dual functions, i.e., it both prevents and, once cleaved, induces cell death.
- PTK2B (Protein-tyrosine kinase 2-beta) down-regulates the activity of GSN by phosphorylation.
  Evidence (PMID 12578912; Homo sapiens): Our results demonstrate that PYK2 inhibits this EGTA stable gelsolin-actin monomer association. PYK2 phosphorylates gelsolin at tyrosine residues and regulates gelsolin bioactivity, including decreasing gelsolin binding to actin monomer and increasing gelsolin binding to phosphatidylinositol lipids.
- SRC (Proto-oncogene tyrosine-protein kinase Src) acts, with unknown effect, on GSN by phosphorylation at Tyr651 (ALGGKAAyRTSPRLK), Tyr603 (LKTPSAAyLWVGTGA), Tyr465 (VPVPTNLyGDFFTGD), Tyr409 (TDGLGLSyLSSHIAN).
  Evidence (PMID 10210201; in vitro): Gelsolin phosphorylation by c-Src in the presence of lysophosphatidic acid also revealed Tyr438 as the most prominent site. Additional minor sites were found using the anti-phosphotyrosine bead immunoprecipitation method followed by MALDI-MS and PSD analysis. These sites, representing approximately 5% of the total phosphate incorporation, were identified as Tyr59, Tyr382, Tyr576, and Tyr624.